A drug

[Properties]
  Formula: C230H299N69O121P19S19. 19Na
  Exact mass: 7595.7129
  Mol weight: 7600.81
  Type: Nucleotide Antisense oligonucleotide
  Sequence: DNA, d(P-thio) ([2'-O-(2-methoxyethyl) ]m5rU-[2'-O-(2-methoxyethyl) ]m5rC-[2'-O-(2-methoxyethyl) ]m5rU-[2'-O-(2-methoxyethyl) ]m5rU-[2'-O-(2-methoxyethyl) ]rG-G-T-T-A-m5C-A-T-G-A-A-[2'-O-(2-methoxyethyl) ]rA-[2'-O-(2-methoxyethyl) ]m5rU-[2'-O-(2-methoxyethyl) ]m5rC-[2'-O-(2-methoxyethyl) ]m5rC-[2'-O-(2-methoxyethyl) ]m5rC)

[Efficacy]
  Neuroprotectant, Prealbumin expression inhibitor

[Diseases]
  Hereditary transthyretin-mediated amyloidosis

[Targets]
  TTR (mRNA)

This drug is Inotersen sodium (USAN).
KEGG drug D10941
Also called: Tegsedi (TN)

[Classification]
  Anatomical Therapeutic Chemical (ATC) classification > N NERVOUS SYSTEM > N07 OTHER NERVOUS SYSTEM DRUGS > N07X OTHER NERVOUS SYSTEM DRUGS > N07XX Other nervous system drugs > N07XX15 Inotersen
  Target-based classification of drugs > Transporters > Other transporters > Others > TTR
  New drug approvals in the USA [br08319.html] > New molecular entities and new therapeutic biological products
  New drug approvals in Europe [br08329.html] > European public assessment reports (EPAR) authorised medicine
  New drug approvals in the USA, Europe and Japan [br08328.html] > Approval dates by FDA, EMA and PMDA

[Comment]
  Hereditary ATTR amyloidosis treatment
  ATC code: N07XX15
  Chemical structure group: DG02693

[Cross-references]
  CAS: 1432726-13-0
  PubChem: 342581795
